Malonyl-CoA biosynthesis in Citrus sinensis (Sweet orange) (Citrus aurantium var. sinensis)

Class: Lipid metabolism

Sub-pathway: malonyl-CoA from acetyl-CoA
Step 1 of 1: Acetyl-coenzyme A carboxylase carboxyl transferase subunit beta, chloroplastic, gene accD, UniProt Q09MG9, EC 2.1.3.15
  N(6)-carboxybiotinyl-L-lysyl-[protein] + acetyl-CoA = N(6)-biotinyl-L-lysyl-[protein] + malonyl-CoA [RHEA:54728]
  Cofactors: Zn(2+)
  Location: Plastid, chloroplast stroma
  Evidence for the pathway: by sequence model
